DUMP biosynthesis in Shigella boydii serotype 18 (strain CDC 3083-94 / BS512)

Class: Pyrimidine metabolism

Sub-pathway: dUMP from dCTP (dUTP route)
Step 1 of 2: dCTP deaminase, gene dcd (SbBS512_E1167), UniProt B2TYB7, EC 3.5.4.13
  dCTP + H2O + H(+) = dUTP + NH4(+) [RHEA:22680]
  Evidence for the pathway: by sequence model
Step 2 of 2: Deoxyuridine 5'-triphosphate nucleotidohydrolase, gene dut (SbBS512_E4065), UniProt B2TTV4, EC 3.6.1.23
  dUTP + H2O = dUMP + diphosphate + H(+) [RHEA:10248]
  Cofactors: Mg(2+)
  Function: This enzyme is involved in nucleotide metabolism: it produces dUMP, the immediate precursor of thymidine nucleotides and it decreases the intracellular concentration of dUTP so that uracil cannot be incorporated into DNA.
  Evidence for the pathway: by sequence model
